Organism: Homo sapiens

Regulation collected from pathway and interaction resources:
CREB1 (Cyclic AMP-responsive element-binding protein 1) represses transcription of [this gene product] [TFactS; PMID 14973073]
E2F4 (Transcription factor E2F4) regulates transcription of [this gene product] [HTRIdb; PMID 17531812]
FOXP3 (Forkhead box protein P3) regulates transcription of [this gene product] [HTRIdb; PMID 20554955]
GLI1 (Transcription activator GLI1) induces transcription of [this gene product] [ExTRI, NTNU.Curated; PMID 16328026]
hsa-miR-218 targets the mRNA of [this gene product] [miRTarBase; PMID 23060446, 24091133]
hsa-miR-1260b targets the mRNA of [this gene product] [miRTarBase; PMID 23591200]
hsa-miR-203a-3p targets the mRNA of [this gene product] [miRTarBase; PMID 31489578]
hsa-miR-221 targets the mRNA of [this gene product] [miRTarBase; PMID 27501171]
hsa-miR-222-3p targets the mRNA of [this gene product] [miRTarBase, ncRDeathDB; PMID 23587485]
hsa-miR-222-5p targets the mRNA of [this gene product] [ncRDeathDB; PMID 23587485]
hsa-miR-27a targets the mRNA of [this gene product] [miRTarBase; PMID 26656471]

Intercellular roles and location: ecm, extracellular, ligand, ligand regulator, secreted

Target: DKK2
Identifier: Q9UBU2
Protein name: Dickkopf-related protein 2